PIK3C2B (Homo sapiens): relations recorded in Recon X
Pathway Commons derived these pairs by rule from the database's reactions. Any PMIDs belong to those reactions, and may not test the pair.

PIK3C2B catalyses a step that follows the step catalysed by CDIPT [PMID 2425833, 7624799, 7628435, 7713498, 8246984, 9113989 and 3 more]; INPP5B [PMID 1718960, 7624799, 7713498, 7721860, 7761412, 8246984 and 6 more]; INPP5E [PMID 7624799, 7713498, 7721860, 7761412, 8246984, 9113989 and 5 more]; MTMR3 [PMID 7556092, 9043658, 9211928, 10358929, 11493657]; OCRL [PMID 7624799, 7713498, 7721860, 7761412, 8246984, 9113989 and 5 more]; PI4K2A [PMID 164238, 7624799, 7713498, 8246984, 8662589, 9113989 and 17 more]; PI4KB [PMID 164238, 7624799, 7713498, 7961848, 8246984, 8662589 and 10 more]; PIK3C2A [PMID 9043658, 9211928, 10358929, 11493657]; PIK3C2G [PMID 9043658, 9211928, 10358929, 11493657]; PIK3C3 [PMID 9043658, 9211928, 10358929, 11493657]; PIK3CA [PMID 9043658, 9211928, 10358929, 11493657]; PIK3CG [PMID 9043658, 9211928, 10358929, 11493657]; PIP4K2A [PMID 9043658, 9211928, 9830063, 10231032, 10358929, 11493657]; PIP4K2B [PMID 9043658, 9211928, 9830063, 10231032, 10358929, 11493657]; PIP4K2C [PMID 9043658, 9211928, 9830063, 10231032, 10358929, 11493657]; PIP5K1A [PMID 8632828, 9043658, 9211928, 9660759, 10231032, 10358929 and 3 more]; PIP5K1B [PMID 8632828, 9043658, 9211928, 9660759, 10231032, 10358929 and 8 more]; PIP5K1C [PMID 8632828, 9043658, 9211928, 9660759, 10231032, 10358929 and 8 more]; PLD1 [PMID 3135804, 9830063]; PLD2 [PMID 3135804, 7624799, 7628435, 7713498, 8246984, 9113989 and 3 more]; SYNJ1 [PMID 7624799, 7713498, 7721860, 7761412, 8246984, 8552192 and 25 more]; SYNJ2 [PMID 7624799, 7713498, 7721860, 7761412, 8246984, 9113989 and 25 more]; TPTE2 [PMID 7556092, 9043658, 9211928, 9367831, 9830063, 10358929 and 1 more].
PIK3C2B catalyses a step that precedes the step catalysed by HCST [PMID 9043658, 9211928, 10358929, 11493657]; MTMR3 [PMID 7556092, 9043658, 9211928, 10358929, 11493657]; PI4K2A [PMID 7624799, 7628435, 7713498, 8246984, 9043658, 9113989 and 7 more]; PI4KB [PMID 7624799, 7628435, 7713498, 7961848, 8246984, 9043658 and 8 more]; PIK3C2A [PMID 9043658, 9211928, 10358929, 11493657]; PIK3C2G [PMID 9043658, 9211928, 10358929, 11493657]; PIK3C3 [PMID 9043658, 9211928, 10358929, 11493657]; PIK3CA [PMID 9043658, 9211928, 10358929, 11493657]; PIK3CB [PMID 9043658, 9211928, 10358929, 11493657]; PIK3CD [PMID 9043658, 9211928, 10358929, 11493657]; PIK3CG [PMID 9043658, 9211928, 10358929, 11493657]; PIK3R1 [PMID 9043658, 9211928, 10358929, 11493657]; PIK3R2 [PMID 9043658, 9211928, 10358929, 11493657]; PIK3R3 [PMID 9043658, 9211928, 10358929, 11493657]; PIK3R5 [PMID 9043658, 9211928, 10358929, 11493657]; PIP4K2A [PMID 7624799, 7628435, 7713498, 8246984, 9043658, 9113989 and 7 more]; PIP4K2B [PMID 7624799, 7628435, 7713498, 8246984, 9043658, 9113989 and 7 more]; PIP4K2C [PMID 7624799, 7628435, 7713498, 8246984, 9043658, 9113989 and 7 more]; PIP5K1A [PMID 1850246, 1851250, 2174884, 7624799, 7628435, 7713498 and 27 more]; PIP5K1B [PMID 1850246, 1851250, 2174884, 7624799, 7628435, 7713498 and 27 more]; PIP5K1C [PMID 1850246, 1851250, 2174884, 7624799, 7628435, 7713498 and 27 more]; TPTE2 [PMID 7556092, 9043658, 9211928, 9367831, 10358929, 11493657].
PIK3C2B controls consumption of 1-phosphatidyl-1D-myo-inositol 3,5-bisphosphate(5-) [PMID 9043658, 9211928, 10358929, 11493657]; 1-phosphatidyl-1D-myo-inositol 4-phosphate(3-) [PMID 7624799, 7713498, 8246984, 9113989, 9337861, 9830063 and 1 more]; 1-phosphatidyl-1D-myo-inositol 5-phosphate(3-) [PMID 9043658, 9211928, 10358929, 11493657]; 1-phosphatidyl-1D-myo-inositol(1-) [PMID 7624799, 7628435, 7713498, 8246984, 9113989, 9337861 and 2 more].
PIK3C2B controls production of 1-phosphatidyl-1D-myo-inositol 3,4-bisphosphate(5-) [PMID 7624799, 7713498, 8246984, 9113989, 9337861, 9830063 and 1 more]; 1-phosphatidyl-1D-myo-inositol 3,5-bisphosphate(5-) [PMID 9043658, 9211928, 10358929, 11493657]; 1-phosphatidyl-1D-myo-inositol 3-phosphate(3-) [PMID 7624799, 7628435, 7713498, 8246984, 9113989, 9337861 and 2 more]; 1-phosphatidyl-1D-myo-inositol 5-phosphate(3-) [PMID 9043658, 9211928, 10358929, 11493657].